One subsystem of Lesiczka2024 - Genome-scale Metabolic Model Midichloria mitochondrii (BioModels MODEL2404170001), a genome-scale metabolic model of Candidatus Midichloria mitochondrii: 7 reactions and 6 genes.
The model assigns no subsystems; reactions are grouped by the KEGG pathway of their KEGG reaction, so a group may be only a fragment of its pathway.

1. Enolase, EC 4.2.1.11
   D-Glycerate 2-phosphate <=> H2O + Phosphoenolpyruvate  (cytosol)
   Genes: Ir9_Mm_00103

2. Pyruvate kinase, EC 2.7.1.40
   ADP + H+ + Phosphoenolpyruvate => ATP + Pyruvate  (cytosol)
   Genes: Ir9_Mm_00994

3. Phosphoglycerate mutase, EC 5.4.2.1, 5.4.2.11, 5.4.2.12
   D-Glycerate 2-phosphate <=> 3-Phospho-D-glycerate  (cytosol)
   Genes: Ir9_Mm_00958

4. Phosphoglycerate kinase, EC 2.7.2.3
   3-Phospho-D-glycerate + ATP <=> 3-Phospho-D-glyceroyl phosphate + ADP  (cytosol)
   Genes: Ir9_Mm_00996

5. Glyceraldehyde-3-phosphate dehydrogenase, EC 1.2.1.12, 1.2.1.59
   Glyceraldehyde 3-phosphate + Nicotinamide adenine dinucleotide + Phosphate <=> 3-Phospho-D-glyceroyl phosphate + H+ + Nicotinamide adenine dinucleotide - reduced  (cytosol)
   Genes: Ir9_Mm_00995

6. Glyceraldehyde-3-phosphate dehydrogenase (NAD(P)+) (phosphorylating), EC 1.2.1.13, 1.2.1.59
   3-Phospho-D-glyceroyl phosphate + H+ + Nicotinamide adenine dinucleotide phosphate - reduced => Glyceraldehyde 3-phosphate + Nicotinamide adenine dinucleotide phosphate + Phosphate  (cytosol)
   Genes: Ir9_Mm_00995

7. Triose-phosphate isomerase, EC 5.3.1.1
   Dihydroxyacetone phosphate <=> Glyceraldehyde 3-phosphate  (cytosol)
   Genes: Ir9_Mm_00996 or Ir9_Mm_01292

Subsystem: Glycolysis / Gluconeogenesis